# 1-methylcyclopropanecarboxylic acid
Type: synthetic organic

Targets:
FFA2 receptor [FFAR2] (agonist; pEC50 2.6; human; PMID 21220428)
FFA3 receptor [FFAR3] (agonist, full agonist; pEC50 3.9; human; PMID 21220428)